Role of YAP in the cytoplasm and nucleus regarding central nervous system disease
The Effects of YAP and Its Related Mechanisms in Central Nervous System Diseases. Jiayan Jin, et al. Front Neurosci. 2020;14:595. PMC7333666, FIGURE 3

An overview of the role of YAP in the cytoplasm and nucleus regarding central nervous system disease. YAP plays a pivotal role in the whole pathologic process, which depends on its location and pathway. In glioma, YAP is regulated by WIP to induce p53 mutation in the nucleus, further resulting in tumor proliferation and attenuating contact cell inhibition. Of note, WIP expression is regulated via the P13K/Akt pathway, which is assisted by some regulatory proteins, like mTORC2 and PDK1. Meanwhile, NF2 suppresses the interaction between YAP and TEAD2, which triggers transcription target gene CYR61 and CTGF expressions and mediates miR-296-3p regulation. Both CYR61/CTGF and miR-296-3p can inhibit glioma invasiveness, whereas the invasiveness for miR-296-3p is fulfilled by decreased SATA3 and SATA5A and increased SOCS2. After subarachnoid hemorrhage, ErbB4 and Mst1 could respond to the BBB disruption, neuronal apoptosis, and white matter damage. One pathway regarding ErbB4 is upregulation of Nrg1β1, ErbB4, and PIK3CB; another pathway on Mst1 is the degradation of tight junction protein and inhibition of MMP-9 and NF-κB. Intriguingly, the isoform relationship between PI3K and PIK3CB connects glioma and subarachnoid hemorrhage. Additionally, HD is closely related to AD as a neurodegenerative disease. In HD, both decreased interaction between YAP and TEAD1 and increased YAP phosphorylation induce Huntington gene mutation. In the nucleus, the downregulation of YAP/TEAD1 stimulates CAG sequence repetition via excitotoxicity and disordered calcium signaling, altered mitochondrial dynamics, transcriptional interference, cytoskeletal disruption, and protein mishandling. Moreover, the decreased nuclear location of YAP inhibits BCD and TRIAD in cells, which stimulates neuro-necrosis. More interestingly, the mutant Huntington gene interacting with the YAP 14-3-3 complex aggravates the original pathologic symptom. In AD, YAP remarkably reduces interaction with TEAD and augments the combination with p73 that triggers Bax expression to aggravate neuron apoptosis, and YAP/p73 also aggravates the mutation in HD. Moreover, the cytoplasm retention of YAP and TRIAD/BCD mediates intracellular Aβ aggregation further, which results in neuron cell necrosis different from neuron apoptosis. Incidentally, intracellular Aβ aggregation transports outside to accumulate extracellular Aβ aggregation during the late period in AD, and extracellular Aβ aggregation can also result in neuro-necrosis with non-cell-autonomous approaches.

Candidate Homo sapiens genes, from OCR of the figure and alias matching: PDK1, MST1, ERBB4, NF2, TEAD1, TEAD2, STAT3, SOCS2, STAT5A
